Regulon: TPP regulon
Species: Shewanella halifaxensis HAW-EB4
Database: RegPrecise 3
Biological process: Thiamine biosynthesis
Effector: Thiamine pyrophosphate
Regulator family: RF00059
Regulog: TPP - Shewanellaceae
Regulator type: RNA regulatory element
Size: 10 genes in 2 operons
Method: comparative genomics reconstruction; positions are relative to the first gene's start codon

Regulated operons:
Operon omp_thi-ykoF-pnuT-thiK
  Element: CGCGCTCGCCAAGGG... at -184 (score 66.4)
  omp_thi (Shal_2461): predicted thiamin-specific outer membrane transporter, TonB-dependent
  ykoF (Shal_2460): Thiamin/hydroxymethyl pyrimidine-binding YkoF, putative
  pnuT (Shal_2459): Predicted thiamin transporter PnuT
  thiK (Shal_2458): predicted thiamine kinase, aminoglycoside phosphotransferase family
Operon thiC-thiDE-thiF-thiS-thiG-thiH
  Element: TCATCTTGTCGGAGT... at -243 (score 71.6)
  thiC (Shal_1900): Phosphomethylpyrimidine synthase
  thiDE (Shal_1901): Phosphomethylpyrimidine kinase (EC 2.7.4.7) / Thiamin-phosphate pyrophosphorylase (EC 2.5.1.3)
  thiF (Shal_1902): Sulfur carrier protein adenylyltransferase ThiF
  thiS (Shal_1903): Sulfur carrier protein ThiS
  thiG (Shal_1904): Thiazole synthase
  thiH (Shal_1905): 2-iminoacetate synthase (EC 1.3.99.n2)
